MNXR187266: reaction in the MetaNetX namespace

Reaction: CMP + CPD-1100 = CMP-N-acetyl-beta-neuraminate + a ganglioside GA2 (d18:1(4E))
Not balanced or not checked.

The same reaction in each source database:
- ModelSEED rxn47099: CMP-N-acetylneuraminate + GA2 = CMP + H+ + CPD-1100
